MNXR206051: reaction in the MetaNetX namespace

Reaction: H(+) [side 1] + ADP [side 1] + maltose [side 1] + phosphate [side 1] = ATP [side 1] + maltose [side 2] + H2O [side 1]
Mass and charge balanced. Transport between compartments.
Compounds:
- H(+) (MNXM1; mnx:PROTON), H, charge 1, SMILES [H+]
- ADP (MNXM40333; chebi:456216), C10H12N5O10P2, charge -3, SMILES NC1=NC=NC2=C1N=CN2[C@@H]1O[C@H](COP(=O)([O-])OP(=O)([O-])[O-])[C@@H](O)[C@H]1O
- maltose (named as in the source reaction)
- phosphate (MNXM9; chebi:43474), HO4P, charge -2, SMILES [H]OP(=O)([O-])[O-]
- ATP (MNXM3; chebi:30616), C10H12N5O13P3, charge -4, SMILES NC1=NC=NC2=C1N=CN2[C@@H]1O[C@H](COP(=O)([O-])OP(=O)([O-])OP(=O)([O-])[O-])[C@@H](O)[C@H]1O
- H2O (WATER; mnx:WATER), H2O, charge 0, SMILES [H]O[H]

The same reaction in each source database:
- VMH MALTabc: Water [cytosol] + ATP [cytosol] + Maltose [extracellular] => h [cytosol] + ADP [cytosol] + hydrogenphosphate [cytosol] + Maltose [cytosol]
- VMH MALTabcpp: Water [cytosol] + ATP [cytosol] + Maltose [periplasm] => h [cytosol] + ADP [cytosol] + hydrogenphosphate [cytosol] + Maltose [cytosol]
